Other Amino Acid Metabolism in Mycobacterium tuberculosis H37Rv
Subsystem of iNJ661, a genome-scale metabolic model of Mycobacterium tuberculosis H37Rv. It holds 24 reactions and 15 genes.

1. L(+)-tartrate dehydratase, EC 4.2.1.32
   L-tartrate → H2O + Oxaloacetate  (cytosol)

2. Phenylalanine transaminase, EC 2.6.1.57, 2.6.1.5, 2.6.1.9, 2.6.1.1
   2-Oxoglutarate + L-Phenylalanine ⇌ L-Glutamate + Phenylpyruvate  (cytosol)

3. Tyrosine transaminase, EC 2.6.1.57, 2.6.1.5, 2.6.1.9, 2.6.1.1
   2-Oxoglutarate + L-Tyrosine ⇌ 3-(4-Hydroxyphenyl)pyruvate + L-Glutamate  (cytosol)

4. Tryptophan transaminase, EC 2.6.1.27
   2-Oxoglutarate + L-Tryptophan ⇌ L-Glutamate + Indolepyruvate  (cytosol)

5. 2-succinyl-6-hydroxy-2,4-cyclohexadiene 1-carboxylate synthase
   Isochorismate + Succinate semialdehyde-thiamin diphosphate anion → 2-Succinyl-6-hydroxy-2,4-cyclohexadiene-1-carboxylate + Pyruvate + Thiamine diphosphate  (cytosol)
   Genes: menD

6. Phosphoglucosamine mutase, EC 5.4.2.10
   D-Glucosamine 1-phosphate ⇌ D-Glucosamine 6-phosphate  (cytosol)

7. Selenocysteine lyase
   Dithiothreitol + Selenocysteine → L-Alanine + Oxidized dithiothreitol + H+ + Selenide  (cytosol)
   Genes: csd

8. G glutamyltransferase, EC 2.3.2.2
   L-Alanine + Reduced glutathione → Cys Gly + 5 L Glutamyl L alanine  (cytosol)
   Genes: ggtA and ggtB

9. Alanyl aminopeptidase (cys-gly), EC 3.4.11.2, 3.4.13.18, 3.4.11.23, 3.4.11.1, 3.4.13.-
   Cys Gly + H2O → L-Cysteine + Glycine  (cytosol)
   Genes: pepN

10. L-alanine dehydrogenase, EC 1.4.1.1
   L-Alanine + H2O + NAD+ → H+ + NADH + Ammonium + Pyruvate  (cytosol)
   Genes: ald

11. Phosphoadenylyl-sulfate reductase (thioredoxin), EC 1.8.4.8
   3'-Phosphoadenylyl sulfate + Reduced thioredoxin ⇌ 2 H+ + Adenosine 3',5'-bisphosphate + Sulfite + Oxidized thioredoxin  (cytosol)
   Genes: cysH

12. 3',5'-bisphosphate nucleotidase, EC 3.1.3.7, 3.1.3.97
   H2O + Adenosine 3',5'-bisphosphate → AMP + Phosphate  (cytosol)

13. Sulfite reductase (NADPH2), EC 1.8.1.2
   5 H+ + 3 NADPH + Sulfite ⇌ 3 H2O + Hydrogen sulfide + 3 NADP+  (cytosol)

14. Sulfate adenyltransferase, EC 2.7.7.4
   ATP + GTP + H2O + Sulfate → Adenosine 5'-phosphosulfate + GDP + Phosphate + Diphosphate  (cytosol)
   Genes: Rv1286 and cysD

15. L-methionine-R-sulfoxide reductase, EC 1.8.4.14
   L-methionine-R-sulfoxide + Reduced thioredoxin → H2O + L-Methionine + Oxidized thioredoxin  (cytosol)
   Genes: msrB

16. L-methionine-S-oxide reductase, EC 1.8.4.14, 1.8.4.13
   L-Methionine Sulfoxide + Reduced thioredoxin → H2O + L-Methionine + Oxidized thioredoxin  (cytosol)
   Genes: msrA

17. Homoserine O-succinyltransferase, EC 2.3.1.46
   L-Homoserine + Succinyl-CoA → CoA + O-Succinyl-L-homoserine  (cytosol)

18. NH4OH dissociation
   H+ + Ammonium hydroxide ⇌ H2O + Ammonium  (cytosol)

19. D amino acid oxidase, EC 1.4.3.19, 1.4.3.3
   D-Alanine + H2O + O2 → Hydrogen peroxide + Ammonium + Pyruvate  (cytosol)
   Genes: aao

20. Choline dehydrogenase, EC 1.1.1.1
   Choline + NAD+ → Betaine aldehyde + H+ + NADH  (cytosol)

21. Betaine-aldehyde dehydrogenase, EC 1.2.1.8
   Betaine aldehyde + H2O + NAD+ → Glycine betaine + 2 H+ + NADH  (cytosol)

22. Formate dehydrogenase, EC 1.2.1.2
   Formate + NAD+ → CO2 + NADH  (cytosol)
   Genes: fdhD and fdhF

23. Acetylornithine deacetylase, EC 3.5.1.16, 3.5.1.14
   N2-Acetyl-L-ornithine + H2O → Acetate + Ornithine  (cytosol)

24. Amidase, EC 3.5.1.4
   Acetamide + H2O → Acetate + Ammonium  (cytosol)
   Genes: amiA2

Genes: menD, csd, cysH, Rv1286, cysD, msrB, msrA, ggtA, ggtB, aao, fdhD, fdhF, pepN, amiA2, ald